Reaction: 1-octadec-9-enoyl-sn-glycerol 3-phosphate + Triacylglycerol (18:0/18:1(9Z)/18:1(11Z)) = 1,2-Diacyl-sn-glycerol (1-octadecanoyl,2-(9Z)-octadecenoyl, 18:0/18:1(9Z)) + 1-(9Z)-octadecenoyl,2-(11Z)-octadecenoyl-sn-glycerol 3-phosphate
Not balanced or not checked.

The same reaction in each source database:
- ModelSEED: 1,2-Diacyl-sn-glycerol (1-octadecanoyl,2-(9Z)-octadecenoyl, 18:0/18:1(9Z)) + 1-(9Z)-octadecenoyl,2-(11Z)-octadecenoyl-sn-glycerol 3-phosphate = 1-octadec-9-enoyl-sn-glycerol 3-phosphate + Triacylglycerol (18:0/18:1(9Z)/18:1(11Z))

Names: phospholipid: diacylglycerol acyltransferase (18:1(11Z)); R_PLDAGAT1801819Z18111Z3

Source identifiers: ModelSEED rxn35043
MetaNetX MNXR180802
